Reaction class: C1a-C2a:N1d+*-*+O0:*-*; O3a-O0:N1d+*-*+C2a:*-*
KEGG reaction class RC00733 (atom-type changes at the reaction centre, the different atoms and the matched atoms)

Substrate-product pairs:
  Formaldehyde / Trimethylamine N-oxide
  Formaldehyde / N,N-Dimethylaniline N-oxide

Reactions:
  Trimethylamine N-oxide <=> Dimethylamine + Formaldehyde (R02512)
  N,N-Dimethylaniline N-oxide <=> N-Methylaniline + Formaldehyde (R03345)
